Compound: Echinocystic acid
KEGG compound C08942

Properties
  Formula: C30H48O4
  Exact mass: 472.3553
  Mol weight: 472.70

Reactions
  Oleanolic acid <=> Echinocystic acid (R13149)
  Echinocystic acid <=> Quillaic acid (R13150)

Pathways
  Biosynthesis of various plant secondary metabolites (map00999)
  Metabolic pathways (map01100)
  Biosynthesis of secondary metabolites (map01110)

Modules
  QS-7 biosynthesis, 2,3-epoxysqualene => QS-7 (M00971)

Classification
  Phytochemical compounds > Terpenoids > Triterpenoids (C30) > Dammarenes

Cross-references
  CAS: 510-30-5
  PubChem: 11134
  KNApSAcK: C00003516
  NIKKAJI: J14.013I
